hypothetical protein (PA3247)

Organism: Pseudomonas aeruginosa PAO1
Location: Cytoplasmic
General function: proteolysis
Specific function: aminopeptidase activity, zinc ion binding

Reactions
PAMDB000142 => Amino-Acids-20
Water => Amino-Acids-20

Gene Ontology
Function: aminopeptidase activity; zinc ion binding
Process: proteolysis